Chromium
Mus musculus, Comparative Toxicogenomics Database, MeSH D002857

Chromium results in decreased phosphorylation of protein:
- Gsk3b, Insr, Rps6kb1 (PMID 18569013)

Chromium results in increased phosphorylation of protein:
- Insr, Irs1 (PMID 15516700)
- Jun (PMID 18569013)

Chromium results in increased expression of mRNA:
- Hmox1 (PMID 15337587)
- Nqo1 (PMID 18474416)

Chromium results in decreased expression of protein:
- Il6, Ins1 (PMID 16933788)

Chromium results in increased activity of protein:
- Ep300 (PMID 21467744)

Chromium results in increased degradation of mRNA:
- Nqo1 (PMID 18474416)

Chromium results in increased cleavage of protein:
- Parp1 (PMID 12423593)

Chromium results in increased secretion of protein:
- Tnf (PMID 12423593)

Interactions in context:
- [Azacitidine co-treated with Butyrates] inhibits the reaction [Chromium inhibits the reaction [Benzo(a)pyrene promotes the reaction [AHR protein binds to CYP1A1 promoter]]] (PMID 17682057)
- Azacitidine inhibits the reaction [Chromium inhibits the reaction [Benzo(a)pyrene promotes the reaction [AHR protein binds to CYP1A1 promoter]]] (PMID 17682057)
- Butyrates inhibits the reaction [Chromium inhibits the reaction [Benzo(a)pyrene promotes the reaction [AHR protein binds to CYP1A1 promoter]]] (PMID 17682057)
- Chromium inhibits the reaction [Dietary Fats results in decreased phosphorylation of AKT1 protein] (PMID 20513351)
- [Azacitidine co-treated with Butyrates] inhibits the reaction [Chromium inhibits the reaction [Benzo(a)pyrene results in increased expression of ALDH3A1 mRNA]] (PMID 17682057)
- Azacitidine inhibits the reaction [Chromium inhibits the reaction [Benzo(a)pyrene results in increased expression of ALDH3A1 mRNA]] (PMID 17682057)
- Butyrates inhibits the reaction [Chromium inhibits the reaction [Benzo(a)pyrene results in increased expression of ALDH3A1 mRNA]] (PMID 17682057)
- Chromium inhibits the reaction [Benzo(a)pyrene results in increased expression of ALDH3A1 mRNA] (PMID 17682057)
- LEPR gene mutant form promotes the reaction [[Niacin binds to Chromium] which results in increased expression of ASPH mRNA] (PMID 16940432)
- LEPR gene mutant form promotes the reaction [[Niacin binds to Chromium] which results in decreased expression of BTC mRNA] (PMID 16940432)
- LEPR gene mutant form promotes the reaction [[Niacin binds to Chromium] which results in increased expression of CASQ1 mRNA] (PMID 16940432)
- CAT protein inhibits the reaction [Chromium results in increased abundance of Reactive Oxygen Species] (PMID 18569013)
- Chromium inhibits the reaction [Dietary Fats results in decreased activity of CAT protein] (PMID 20513351)
- Chromium inhibits the reaction [Dietary Fats results in increased expression of CD68 protein] (PMID 20513351)
- LEPR gene mutant form promotes the reaction [[Niacin binds to Chromium] which results in decreased expression of CIDEA mRNA] (PMID 16940432)
- [Azacitidine co-treated with Butyrates] inhibits the reaction [Chromium inhibits the reaction [Benzo(a)pyrene results in increased expression of CYP1A1 mRNA]] (PMID 17682057)
- Azacitidine inhibits the reaction [Chromium inhibits the reaction [Benzo(a)pyrene results in increased expression of CYP1A1 mRNA]] (PMID 17682057)
- Butyrates inhibits the reaction [Chromium inhibits the reaction [Benzo(a)pyrene results in increased expression of CYP1A1 mRNA]] (PMID 17682057)
- Chromium inhibits the reaction [Benzo(a)pyrene inhibits the reaction [HDAC1 protein binds to CYP1A1 promoter]] (PMID 14625279, 17682057)
- Chromium inhibits the reaction [Benzo(a)pyrene promotes the reaction [H3F4 protein modified form binds to CYP1A1 promoter]] (PMID 17682057)
- Chromium inhibits the reaction [Benzo(a)pyrene promotes the reaction [H4C16 protein modified form binds to CYP1A1 promoter]] (PMID 17682057)
- Chromium inhibits the reaction [Benzo(a)pyrene results in increased activity of CYP1A1 protein] (PMID 15337587)
- Chromium inhibits the reaction [Benzo(a)pyrene results in increased expression of CYP1A1 mRNA] (PMID 17682057)
- Chromium inhibits the reaction [beta-Naphthoflavone results in increased activity of CYP1A1 protein] (PMID 15337587)
- Chromium inhibits the reaction [Methylcholanthrene results in increased activity of CYP1A1 protein] (PMID 15337587)
- Chromium inhibits the reaction [Tetrachlorodibenzodioxin results in increased activity of CYP1A1 protein] (PMID 15337587)
- Chromium inhibits the reaction [Tetrachlorodibenzodioxin results in increased expression of CYP1A1 mRNA] (PMID 10972992)
- Chromium promotes the reaction [Benzo(a)pyrene results in increased expression of CYP1A1 mRNA] (PMID 15337587)
- Chromium promotes the reaction [Benzo(a)pyrene results in increased expression of CYP1A1 protein] (PMID 15337587)
- Chromium promotes the reaction [beta-Naphthoflavone results in increased expression of CYP1A1 mRNA] (PMID 15337587)
- Chromium promotes the reaction [beta-Naphthoflavone results in increased expression of CYP1A1 protein] (PMID 15337587)
- Chromium promotes the reaction [[DNMT1 protein binds to HDAC1 protein] which binds to CYP1A1 promoter] (PMID 17682057)
- Chromium promotes the reaction [HDAC1 protein binds to CYP1A1 promoter] (PMID 17682057)
- Chromium promotes the reaction [Methylcholanthrene results in increased expression of CYP1A1 mRNA] (PMID 15337587)
- Chromium promotes the reaction [Methylcholanthrene results in increased expression of CYP1A1 protein] (PMID 15337587)
- Chromium promotes the reaction [Tetrachlorodibenzodioxin results in increased expression of CYP1A1 mRNA] (PMID 15337587)
- Chromium promotes the reaction [Tetrachlorodibenzodioxin results in increased expression of CYP1A1 protein] (PMID 15337587)
- HDAC1 protein affects the reaction [Chromium results in decreased expression of CYP1A1 mRNA] (PMID 17682057)
- LEPR gene mutant form promotes the reaction [[Niacin binds to Chromium] which results in decreased expression of DDHD1 mRNA] (PMID 16940432)
- LEPR gene mutant form promotes the reaction [[Niacin binds to Chromium] which results in increased expression of EDNRB mRNA] (PMID 16940432)
- LEPR gene mutant form promotes the reaction [[Niacin binds to Chromium] which results in increased expression of ENO3 mRNA] (PMID 16940432)
- LEPR gene mutant form promotes the reaction [[Niacin binds to Chromium] which results in increased expression of GPI1 mRNA] (PMID 16940432)
- Acetylcysteine inhibits the reaction [Chromium results in decreased phosphorylation of GSK3B protein] (PMID 18569013)
- IKBKB protein affects the susceptibility to Chromium (PMID 11726646)
- [Chromium co-treated with Linoleic Acids, Conjugated] results in decreased expression of IL6 protein (PMID 16933788)
- Chromium inhibits the reaction [Dietary Fats results in increased expression of IL6 protein] (PMID 21134603)
- [Chromium co-treated with Vanadates] promotes the reaction [INS1 protein results in increased uptake of Glucose] (PMID 16842748)
- Chromium promotes the reaction [INS1 protein results in increased phosphorylation of INSR protein] (PMID 16842748)
- Chromium promotes the reaction [INS1 protein results in increased phosphorylation of MAPK1 protein] (PMID 16842748)
- Chromium promotes the reaction [INS1 protein results in increased phosphorylation of MAPK3 protein] (PMID 16842748)
- Chromium promotes the reaction [INS1 protein results in increased uptake of Glucose] (PMID 15516700, 16842748)
- [Linoleic Acids, Conjugated co-treated with Chromium] results in decreased expression of INS1 protein (PMID 16933788)
- [Selenium co-treated with Vitamin E co-treated with Vanadium co-treated with Chromium] results in increased expression of INS1 mRNA (PMID 20108212)
- [Selenium co-treated with Vitamin E co-treated with Vanadium co-treated with Chromium] results in increased expression of INS1 protein (PMID 20108212)
- Acetylcysteine inhibits the reaction [Chromium results in decreased phosphorylation of INSR protein] (PMID 18569013)
- Chromium promotes the reaction [Zinc results in increased phosphorylation of INSR protein] (PMID 15516700)
- Zinc promotes the reaction [Chromium results in increased phosphorylation of INSR protein] (PMID 15516700)
- Chromium inhibits the reaction [Dietary Fats results in decreased expression of IRS1 protein] (PMID 20513351)
- Acetylcysteine inhibits the reaction [Chromium results in increased phosphorylation of JUN protein] (PMID 18569013)
- [Copper co-treated with Lead co-treated with Cadmium co-treated with Zinc co-treated with Mercury co-treated with Chromium co-treated with Manganese co-treated with Nickel] results in increased expression of JUN protein (PMID 28035397)
- [Linoleic Acids, Conjugated co-treated with Chromium] results in decreased expression of LEP protein (PMID 16933788)
- LEPR gene mutant form promotes the reaction [[Niacin binds to Chromium] which results in decreased expression of NET1 mRNA] (PMID 16940432)
- LEPR gene mutant form promotes the reaction [[Niacin binds to Chromium] which results in decreased expression of PCK1 mRNA] (PMID 16940432)
- LEPR gene mutant form promotes the reaction [[Niacin binds to Chromium] which results in decreased expression of TTPA mRNA] (PMID 16940432)
- LEPR gene mutant form promotes the reaction [[Niacin binds to Chromium] which results in decreased expression of UCP1 mRNA] (PMID 16940432)
- LEPR gene mutant form promotes the reaction [[Niacin binds to Chromium] which results in increased expression of NRAP mRNA] (PMID 16940432)
- LEPR gene mutant form promotes the reaction [[Niacin binds to Chromium] which results in increased expression of PI16 mRNA] (PMID 16940432)
- LEPR gene mutant form promotes the reaction [[Niacin binds to Chromium] which results in increased expression of RALGAPA1 mRNA] (PMID 16940432)
- LEPR gene mutant form promotes the reaction [[Niacin binds to Chromium] which results in increased expression of SRL mRNA] (PMID 16940432)
- LEPR gene mutant form promotes the reaction [[Niacin binds to Chromium] which results in increased expression of TLN1 mRNA] (PMID 16940432)
- LEPR gene mutant form promotes the reaction [[Niacin binds to Chromium] which results in increased expression of TPM1 mRNA] (PMID 16940432)
- Chromium inhibits the reaction [Palmitic Acid results in increased phosphorylation of MAPK8 protein] (PMID 21134603)
- Chromium inhibits the reaction [Palmitic Acid results in increased phosphorylation of MAPK9 protein] (PMID 21134603)
- [Azacitidine co-treated with Butyrates] inhibits the reaction [Chromium inhibits the reaction [Benzo(a)pyrene results in increased expression of NQO1 mRNA]] (PMID 17682057)
- Azacitidine inhibits the reaction [Chromium inhibits the reaction [Benzo(a)pyrene results in increased expression of NQO1 mRNA]] (PMID 17682057)
- Butyrates inhibits the reaction [Chromium inhibits the reaction [Benzo(a)pyrene results in increased expression of NQO1 mRNA]] (PMID 17682057)
- Chromium inhibits the reaction [Benzo(a)pyrene results in increased activity of NQO1 protein] (PMID 15337587)
- Chromium inhibits the reaction [Benzo(a)pyrene results in increased expression of NQO1 mRNA] (PMID 15337587, 17682057)
- Chromium inhibits the reaction [beta-Naphthoflavone results in increased activity of NQO1 protein] (PMID 15337587)
- Chromium inhibits the reaction [beta-Naphthoflavone results in increased expression of NQO1 mRNA] (PMID 15337587)
- Chromium inhibits the reaction [Methylcholanthrene results in increased activity of NQO1 protein] (PMID 15337587)
- Chromium inhibits the reaction [Methylcholanthrene results in increased expression of NQO1 mRNA] (PMID 15337587)
- Chromium inhibits the reaction [Tetrachlorodibenzodioxin results in increased activity of NQO1 protein] (PMID 15337587, 18474416)
- Chromium inhibits the reaction [Tetrachlorodibenzodioxin results in increased expression of NQO1 mRNA] (PMID 10972992, 15337587, 18474416)
- Chromium promotes the reaction [Tetrachlorodibenzodioxin results in increased expression of NQO1 mRNA] (PMID 15337587)
- Cycloheximide promotes the reaction [Chromium results in increased expression of NQO1 mRNA] (PMID 18474416)
- Dactinomycin promotes the reaction [Chromium inhibits the reaction [Tetrachlorodibenzodioxin results in increased expression of NQO1 mRNA]] (PMID 18474416)
- Chromium inhibits the reaction [Dietary Fats results in decreased expression of PIK3R1 protein] (PMID 20513351)
- Chromium inhibits the reaction [Dietary Fats results in decreased expression of PPARA protein] (PMID 20513351)
- [Copper co-treated with Lead co-treated with Cadmium co-treated with Zinc co-treated with Mercury co-treated with Chromium co-treated with Manganese co-treated with Nickel] results in increased expression of RELA protein (PMID 28035397)
- Acetylcysteine inhibits the reaction [Chromium results in decreased phosphorylation of RPS6KB1 protein] (PMID 18569013)
- Chromium inhibits the reaction [Sucrose results in decreased localization of SLC2A4 protein] (PMID 18806091)
- Chromium inhibits the reaction [Dietary Fats results in decreased activity of SOD1 protein] (PMID 20513351)

Effects on cell and tissue processes:
- [Copper co-treated with Lead co-treated with Cadmium co-treated with Zinc co-treated with Mercury co-treated with Chromium co-treated with Manganese co-treated with Nickel] results in increased apoptotic process, in Epidermis, Cell Line (PMID 28035397)
- [Copper co-treated with Lead co-treated with Cadmium co-treated with Zinc co-treated with Mercury co-treated with Chromium co-treated with Manganese co-treated with Nickel] results in decreased cellular metabolic process, in Epidermis, Cell Line (PMID 28035397)
- biochanin A inhibits the reaction [[sodium arsenite affects cellular response to chromate] which results in decreased uptake of Chromium], in Brain (PMID 35547012)
- [coenzyme Q10 co-treated with biochanin A co-treated with Phloretin] inhibits the reaction [[sodium arsenite affects cellular response to chromate] which results in decreased uptake of Chromium], in Brain (PMID 35547012)
- coenzyme Q10 inhibits the reaction [[sodium arsenite affects cellular response to chromate] which results in decreased uptake of Chromium], in Brain (PMID 35547012)
- Phloretin inhibits the reaction [[sodium arsenite affects cellular response to chromate] which results in decreased uptake of Chromium], in Brain (PMID 35547012)
- [sodium arsenite affects cellular response to chromate] which results in decreased uptake of Chromium, in Brain (PMID 35547012)
- [Copper co-treated with Lead co-treated with Cadmium co-treated with Zinc co-treated with Mercury co-treated with Chromium co-treated with Manganese co-treated with Nickel] affects mitotic cell cycle process, in Epidermis, Cell Line (PMID 28035397)
- [[Copper co-treated with Lead co-treated with Cadmium co-treated with Zinc co-treated with Mercury co-treated with Chromium co-treated with Manganese co-treated with Nickel] affects mitotic cell cycle process] which results in decreased mitotic G1 phase, in Epidermis, Cell Line (PMID 28035397)
- [[Copper co-treated with Lead co-treated with Cadmium co-treated with Zinc co-treated with Mercury co-treated with Chromium co-treated with Manganese co-treated with Nickel] affects mitotic cell cycle process] which results in decreased mitotic G2 phase, in Epidermis, Cell Line (PMID 28035397)
- [[Copper co-treated with Lead co-treated with Cadmium co-treated with Zinc co-treated with Mercury co-treated with Chromium co-treated with Manganese co-treated with Nickel] affects mitotic cell cycle process] which results in increased mitotic S phase, in Epidermis, Cell Line (PMID 28035397)
- [Copper co-treated with Lead co-treated with Cadmium co-treated with Zinc co-treated with Mercury co-treated with Chromium co-treated with Manganese co-treated with Nickel] affects reactive oxygen species metabolic process, in Epidermis, Cell Line (PMID 28035397)
- [[Copper co-treated with Lead co-treated with Cadmium co-treated with Zinc co-treated with Mercury co-treated with Chromium co-treated with Manganese co-treated with Nickel] affects reactive oxygen species metabolic process] which results in increased abundance of Reactive Oxygen Species, in Epidermis, Cell Line (PMID 28035397)
